Protein: JAK2 (Janus kinase 2)
Organism: Homo sapiens
Source: PhosphoSitePlus regulatory sites
Protein type: EC 2.7.10.2; KINASE; Kinase, protein; Oncoprotein; Protein kinase, TK; Protein kinase, tyrosine (non-receptor)
UniProt: O60674

Modified sites with a known effect (16):
- Y119 phosphorylation: VLYRIRFyFPRWYCS | domain FERM_F1 | function: protein stabilization; enzymatic activity, inhibited | protein binding: EPOR (disrupted) | PMID 17024180
- K167 sumoylation: DFVHGWIkVPVTHET | domain FERM_F2 | function: molecular association, regulation; intracellular localization | protein binding: GH receptor (disrupted) | note: translocation into the nucleus | PMID 23581279
- T174 phosphorylation: KVPVTHEtQEECLGM | domain FERM_F2 | function: enzymatic activity, induced | process: transcription, induced | note: STAT3 activity induced | PMID 27368100
- Y201 phosphorylation: DQTPLAIyNSISYKT | domain FERM_F2 | function: molecular association, regulation; phosphorylation | process: carcinogenesis, induced; cell growth, induced; apoptosis, inhibited; signaling pathway regulation | protein binding: STAT5A (induced); SHP-2 (induced) | note: induces phosphorylation of JAK2,  STAT5 and SHP2 | PMID 22837531
- Y221 phosphorylation: IRAKIQDyHILTRKR | domain FERM_F2 | function: enzymatic activity, induced | process: carcinogenesis, induced; transcription, induced; signaling pathway regulation | note: CD44/JAK2/STAT2/CDA signaling pathway | PMID 34031055
- S518 phosphorylation: VFRTNGVsDVPTSPT | function: enzymatic activity, induced | process: transcription, induced | note: STAT3 activity induced | PMID 27368100
- K630 sumoylation: ILVQEFVkFGSLDTY | domain PK_Tyr_Ser-Thr | function: molecular association, regulation; intracellular localization | protein binding: GH receptor (disrupted) | note: translocation into the nucleus | PMID 23581279
- Y813 phosphorylation: NSLFTPDyELLTEND | function: molecular association, regulation; phosphorylation | protein binding: APS (induced); SH2-B-beta (induced); LNK (induced) | PMID 15767667; 16914724; 17565041; 38417019
- K912 sumoylation: LQHDNIVkYKGVCYS | domain PK_Tyr_Ser-Thr | function: molecular association, regulation; intracellular localization | protein binding: GH receptor (disrupted) | note: translocation into the nucleus | PMID 23581279
- K914 sumoylation: HDNIVKYkGVCYSAG | domain PK_Tyr_Ser-Thr | function: molecular association, regulation; intracellular localization | protein binding: GH receptor (disrupted) | note: translocation into the nucleus | PMID 23581279
- K970 ubiquitylation: GMEYLGTkRYIHRDL | domain PK_Tyr_Ser-Thr | function: phosphorylation; enzymatic activity, induced | process: transcription, induced; signaling pathway regulation | note: JAK2/STAT5 signal axis | PMID 28676638
- Y972 phosphorylation: EYLGTKRyIHRDLAT | domain PK_Tyr_Ser-Thr | function: activity, induced | process: signaling pathway regulation | note: oncogenic kinase  Jak2V617F signaling and tumor suppressor (PP2A) activity | PMID 23926298
- K991 sumoylation: VENENRVkIGDFGLT | domain PK_Tyr_Ser-Thr | function: molecular association, regulation; intracellular localization | protein binding: GH receptor (disrupted) | note: translocation into the nucleus | PMID 23581279
- Y1007 phosphorylation: VLPQDKEyYKVKEPG | domain PK_Tyr_Ser-Thr | function: activity, induced; molecular association, regulation | process: carcinogenesis, induced; carcinogenesis, altered; cell motility, induced; cell adhesion, induced; transcription, induced; transcription, altered; signaling pathway regulation; cell growth, induced; apoptosis, inhibited | protein binding: SOCS1 (induced) | PMID 16914724; 22177802; 22508938; 34118143; 34162728; 34380633; 34642304; 34900727; 35296317; 36516775; 37145144
- Y1008 phosphorylation: LPQDKEYyKVKEPGE | domain PK_Tyr_Ser-Thr | function: activity, induced | process: carcinogenesis, induced; cell motility, induced; cell growth, induced; cell adhesion, induced; apoptosis, inhibited; transcription, induced; signaling pathway regulation | PMID 22177802; 22508938; 34118143; 34162728; 34380633; 34642304; 34900727; 35296317; 36516775
- K1011 sumoylation: DKEYYKVkEPGESPI | domain PK_Tyr_Ser-Thr | function: molecular association, regulation; intracellular localization | protein binding: GH receptor (disrupted) | note: translocation into the nucleus | PMID 23581279
